Ethylbenzene degradation (ec00642)

Organism: Escherichia coli K-12 MG1655
Source: ECMDB

Proteins:
2-keto-4-pentenoate hydratase (mhpD, b0350, P77608); 3-ketoacyl-CoA thiolase (fadA, b3845, P21151); 3-ketoacyl-CoA thiolase_ (fadI, b2342, P76503); 4-hydroxy-2-oxovalerate aldolase (mhpE, b0352, P51020)

Metabolites:
2-Hydroxy-2,4-pentadienoate; 3-Oxoacyl-CoA; 4-Hydroxy-2-oxopentanoate; Acetyl-CoA; Benzoyl acetyl-CoA; Coenzyme A; Propionic acid; Water